Menaquinone biosynthesis in Shewanella sp. (strain MR-4)

Class: Quinol/quinone metabolism

Member: 2-succinyl-5-enolpyruvyl-6-hydroxy-3-cyclohexene-1-carboxylate synthase, gene menD (Shewmr4_3767), UniProt Q0HDN7, EC 2.2.1.9
  isochorismate + 2-oxoglutarate + H(+) = 5-enolpyruvoyl-6-hydroxy-2-succinyl-cyclohex-3-ene-1-carboxylate + CO2 [RHEA:25593]
  Cofactors: Mg(2+), Mn(2+), thiamine diphosphate
  Evidence for the pathway: by sequence model

Sub-pathway: menaquinol from 1,4-dihydroxy-2-naphthoate
Step 2 of 2: Ubiquinone/menaquinone biosynthesis C-methyltransferase UbiE, gene ubiE (Shewmr4_3551), UniProt Q0HEA1, EC 2.1.1.163, 2.1.1.201
  a 2-demethylmenaquinol + S-adenosyl-L-methionine = a menaquinol + S-adenosyl-L-homocysteine + H(+) [RHEA:42640]
  a 2-methoxy-6-(all-trans-polyprenyl)benzene-1,4-diol + S-adenosyl-L-methionine = a 5-methoxy-2-methyl-3-(all-trans-polyprenyl)benzene-1,4-diol + S-adenosyl-L-homocysteine + H(+) [RHEA:28286]
  Function: Methyltransferase required for the conversion of demethylmenaquinol (DMKH2) to menaquinol (MKH2) and the conversion of 2-polyprenyl-6-methoxy-1,4-benzoquinol (DDMQH2) to 2-polyprenyl-3-methyl-6-methoxy-1,4-benzoquinol (DMQH2).
  Evidence for the pathway: by sequence model
